postnb (ZFIN:ZDB-GENE-030131-9120)
Organism: Danio rerio
Type: Gene Ontology causal activity model

Annotated activities:
- postnb acts causally upstream of or within muscle attachment [mutant phenotype: PMID 15013807]